MNXR156312: 1 Acyl sn glycerol nC182d9d12 exchange

Reaction: 1 Acyl sn glycerol nC182d9d12 [side 1] = 1 Acyl sn glycerol nC182d9d12 [side 2]
Mass and charge balanced. Transport between compartments.
Compounds:
- 1 Acyl sn glycerol nC182d9d12 (MNXM1091644; biggM:1ag182d9d12)

The same reaction in each source database:
- BiGG EX_1ag182d9d12_e (1 Acyl sn glycerol nC182d9d12 exchange): 1 Acyl sn glycerol  nC182d9d12 [model boundary] = 1 Acyl sn glycerol  nC182d9d12 [extracellular]
